Pathway figure: Nanomaterial-based DDSs treat OA by targeting synoviocytes
Paper: Nanomaterial-Based Drug Delivery Systems Targeting Functional Cells for Osteoarthritis Treatment: Mechanisms, Challenges and Future Prospects. Hui Kong, et al. Int J Nanomedicine. 2025;20(NA). PMC12039932, F3
Text mining of the figure suggests these Homo sapiens genes: MTOR, TRPA1, MMP3, MMP13, TNF

Caption: Nanomaterial-based DDSs treat OA by targeting synoviocytes. Nanomedicines modified with different ligands target synoviocytes through the corresponding receptors on synoviocytes to release functional drugs. Different nanomedicines regulate synoviocytes through different mechanisms. On the one hand, nanomedicines down-regulate the NF-kB signaling pathway, thereby reducing the production of ROS. On the other hand, nanomedicines up-regulate the AMPK/mTOR signaling pathway, thereby inhibiting TRPA1. These nanomedicines can down-regulate cartilage degradation factors and inflammatory factors such as MMP3, MMP-13, ADAMTS 5, COX-2, IL-1, IL-6 and TNF-α, and up-regulate cartilage synthesis factors and anti-inflammatory factors such as collegen, IL-4 and IL-10, and finally inhibit inflammation, promote autophagy and delay cartilage degradation
